Relations of Homo sapiens FHIP2B in Comparative Toxicogenomics Database, through Pathway Commons
Pathway Commons computed the links between genes from records about chemicals. Many just mean that two genes share a chemical or a treatment in the cited papers.

FHIP2B has its expression controlled by NOG [PMID 27188386].
FHIP2B is affected by benzo[a]pyrene [PMID 27901495]; cadmium atom [PMID 35301059]; caffeine [PMID 35688186]; cobalt dichloride [PMID 19320972]; copper(II) sulfate [PMID 19549813]; dorsomorphin [PMID 27188386]; doxorubicin [PMID 29803840]; gold molecular entity [PMID 34973136]; paracetamol [PMID 22230336]; sodium arsenite [PMID 34032870]; sunitinib [PMID 31533062]; valproic acid [PMID 26272509, 27188386].